Pathway figure: RIG-I-like receptor signaling pathway
Paper: Apoptosis, Toll-like, RIG-I-like and NOD-like Receptors Are Pathways Jointly Induced by Diverse Respiratory Bacterial and Viral Pathogens. Isidoro Martínez, et al. Front Microbiol. 2017;8:276. PMC5331050, Figure 4

Caption: RIG-I-like receptor signaling pathway. This is a simplified version of the KEEG pathway, shown in Supplementary Figure .
